myeloperoxidase
Rhea reaction RHEA:28218

Enzyme classification: EC 1.11.2.2, myeloperoxidase
Equation: chloride + H2O2 + H(+) = hypochlorous acid + H2O
Left side:
- chloride: CHEBI:17996; formula Cl, charge -1; SMILES [Cl-]
- H2O2 [hydrogen peroxide]: CHEBI:16240; formula H2O2, charge 0; SMILES OO
- H(+) [hydron]: CHEBI:15378; formula H, charge 1; SMILES [H+]
Right side:
- hypochlorous acid: CHEBI:24757; formula ClHO, charge 0; SMILES OCl
- H2O [water]: CHEBI:15377; formula H2O, charge 0; SMILES O
Reaction SMILES (left to right): [Cl-].[H]OO[H].[H+]>>OCl.[H]O[H]
Status: approved, chemically balanced.
Cross-references: Reactome R-HSA-6789031.2; Reactome R-HSA-6789126.3; KEGG R09564; MetaCyc RXN-11818

Enzymes curated in Swiss-Prot (6 proteins, 4 organisms):
- Equus caballus (Horse): EPX, Eosinophil peroxidase (F6RBT1; physiological direction left-to-right; experimental; PMID:11485572)
- Homo sapiens (Human): MPO, Myeloperoxidase (P05164; physiological direction left-to-right; experimental; PMID:16125131, PMID:17074761, PMID:17438335, PMID:19608745, PMID:21880720, PMID:22131345, PMID:22902565, PMID:24194519, PMID:9359420, PMID:9922160); EPX, Eosinophil peroxidase (P11678; physiological direction left-to-right; experimental; PMID:11112545)
- Mus musculus (Mouse): Mpo, Myeloperoxidase (P11247; physiological direction left-to-right; experimental; PMID:11593004, PMID:23306200); Epx, Eosinophil peroxidase (P49290; physiological direction left-to-right; by similarity)
- Sus scrofa (Pig): EPX, Eosinophil peroxidase (P80550; physiological direction left-to-right; by similarity)

Literature: PMID:9922160, PMID:10766826, PMID:15689384, PMID:10652281
